EC 5.4.4.2: isochorismate synthase

Other names: isochorismate mutase; isochorismate synthetase
Class: Isomerases (EC 5.-.-.-) > Intramolecular transferases (EC 5.4.-.-) > Transferring hydroxy groups (EC 5.4.4.-)
Reaction catalysed:
- chorismate = isochorismate
Rhea reactions: chorismate = isochorismate (RHEA:18985)
Comments:
- The reaction is reversible.
- Formerly EC 5.4.99.6.
Cofactors recorded on its proteins: Mg(2+) (15)
Pathways recorded on its proteins:
- Quinol/quinone metabolism; 1,4-dihydroxy-2-naphthoate biosynthesis; 1,4-dihydroxy-2-naphthoate from chorismate (6)
- Quinol/quinone metabolism; menaquinone biosynthesis (6)
- Siderophore biosynthesis; mycobactin biosynthesis (4)
- Siderophore biosynthesis; salicylate biosynthesis (3)
- Siderophore biosynthesis; enterobactin biosynthesis (2)
- Siderophore biosynthesis; amonabactin biosynthesis (1)
- Siderophore biosynthesis; bacillibactin biosynthesis (1)
- Siderophore biosynthesis; vibriobactin biosynthesis (1)

Swiss-Prot proteins (19 in 14 organisms):
- Aeromonas hydrophila: amoA (P23300)
- Arabidopsis thaliana (Mouse-ear cress): ICS1 (Q9S7H8), ICS2 (Q9M9V6)
- Bacillus subtilis (strain 168): dhbC (P45744), menF (P23973)
- Catharanthus roseus (Madagascar periwinkle) (Vinca rosea): Q9ZPC0
- Escherichia coli (strain K12): entC (P0AEJ2), menF (P38051)
- Escherichia coli O157:H7: entC (P0AEJ3)
- Haemophilus influenzae (strain ATCC 51907 / DSM 11121 / KW20 / Rd): menF (P44613)
- Mycobacterium bovis (strain ATCC BAA-935 / AF2122/97): mbtI (Q7TYQ1)
- Mycobacterium tuberculosis (strain ATCC 25618 / H37Rv): mbtI (P9WFX1), menF (P9WFW9)
- Mycobacterium tuberculosis (strain CDC 1551 / Oshkosh): mbtI (P9WFX0), menF (P9WFW8)
- Mycolicibacterium paratuberculosis (strain ATCC BAA-968 / K-10) (Mycobacterium paratuberculosis): mbtI (Q73XV3)
- Pasteurella multocida (strain Pm70): menF (Q9CPI5)
- Pseudomonas aeruginosa (strain ATCC 15692 / DSM 22644 / CIP 104116 / JCM 14847 / LMG 12228 / 1C / PRS 101 / PAO1): pchA (Q51508)
- Vibrio cholerae serotype O1 (strain ATCC 39315 / El Tor Inaba N16961): vibC (O07898)
